Ligand: A0A5F8MPT6
Organism: Mus musculus

Receptors in cell-cell communication lists:
- F11r (Junctional adhesion molecule A): listed by OmniPath ligrecextra; PMID 10877843
- Ocln (Occludin): listed by OmniPath ligrecextra; PMID 32196115
- Tgfbr1 (TGF-beta receptor type-1): listed by OmniPath ligrecextra; PMID 32196115
- Tgfbr2 (TGF-beta receptor type-2): listed by OmniPath ligrecextra; PMID 32196115